PigJ-pyrrole-2-carboxylate (cpd36341) in ModelSEED biochemistry

formula C19H29N4O9PR2S, charge 0; SMILES *[NH2+][C@@H](COP(=O)([O-])OCC(C)(C)[C@@H](O)C(=O)NCCC(=O)NCCSC(=O)c1ccc[nH]1)C(*)=O

Synonyms: a 1H-pyrrole-2-carbonyl-[PigJ acyl-carrier protein]

MetaCyc PigJ-pyrrole-2-carboxylate

Formed in:
- PigG-pyrrole-2-carboxylate <=> PigJ-pyrrole-2-carboxylate (rxn44373)
Consumed in:
- Malonyl-acyl-carrierprotein- + PigJ-pyrrole-2-carboxylate <=> CO2 + ACP + PigH-3-oxo-3-1H-pyrrol-2-yl-propanoate (rxn42099)